Caption: HNE formation and pathway of metabolism. LOX, lipoxygenase; COX-2, cyclooxygenase-2; AR, aldo-keto reductase; GSTs, glutathione S-transferases; ALDH, aldehyde dehydrogenase; DHN, 1, 4-dihydroxy-2-nonene; GS-HNE, glutathione-HNE conjugate; HNE HNA, 4-hydroxy-2-nonenoic acid.
Paper: Signaling by 4-hydroxy-2-nonenal: exposure protocols, target selectivity and degradation. Hongqiao Zhang, et al. Arch Biochem Biophys. ;617:145-154. PMC5318232, F1
Pathway figure: HNE formation and pathway of metabolism
